Cytoplasmic vesicle membrane
Organism: Homo sapiens
Source: UniProt location, location

Members (142):
- ABCA13, ABCA3, ABCC11, ABCG4, AGTRAP, ANKRD27, ANXA1, AP1G2, AP1S1, AP1S2, AP1S3, AP3M1, AP3M2, AP3S1, AP3S2, AQP11, AQP2, AQP5, AQP6, AQP7, ARHGAP21, B4GALNT2, BACE1, BAIAP2L2, C2CD5, CADPS2, CALY, CAMKV, CHMP4A, CLIC4, CLIP1, CLTA, CLTB, CLTC, CLTCL1, CYB561D2, DENND4C, DISP3, DSE, DTNBP1, DYSF, ENTPD7, FLRT1, FMN2, FZD6, GABARAPL1, GABRA1, GABRA2, GABRB2, GABRB3
- GABRG2, GBP1, GBP2, GBP5, GBP7, GDE1, GPER1, GPR18, GPRC5A, GPRC5B, GPRC5C, GRIN2A, IFNGR2, IYD, KCNJ4, KCNQ1, KIFC3, LAMP3, LAMP5, LRIG3, MALRD1, MARCHF1, MARCHF11, MARCHF3, MARCHF8, MCOLN1, MPEG1, MREG, MYOF, NCSTN, NDE1, NMNAT2, NPC1L1, NSG1, NSG2, PACSIN1, PACSIN2, PDE6D, PKD2, RAB10, RAB11A, RAB13, RAB21, RAB39B, RAB9A, RNF144A, SAYSD1, SCNN1B, SGSM1, SH3BP5
- SH3KBP1, SLC26A6, SLC2A8, SLC30A1, SLC31A2, SLC32A1, SLC39A13, SMAGP, SNX15, SNX17, SNX18, SNX19, SNX21, SNX22, SNX24, SNX33, SNX5, SNX9, SORCS2, SPIRE1, SPIRE2, STXBP5, SYNGR2, SYPL1, SYT11, TAOK2, TBC1D24, TMED2, TMEM184A, TNK2, TOR1A, TRIM72, TRPM7, ULK2, VAMP1, VOPP1, WHAMM, WLS, YKT6, ZDHHC13, ZDHHC17, ZPLD1